MNXR136160: Phosphoribosylaminoimidazole carboxylase ATP dependent

Reaction: 5-amino-1-(5-phospho-beta-D-ribosyl)imidazole (MNXM1105983) + CO2 (MNXM13) + ATP (MNXM3) + H2O (WATER) = 2 H(+) (MNXM1) + ADP (MNXM40333) + 5-amino-1-(5-phospho-D-ribosyl)imidazole-4-carboxylate (MNXM737371) + phosphate (MNXM9)
Mass and charge balanced.

The same reaction in each source database:
- BiGG AIRC1 (Phosphoribosylaminoimidazole carboxylase ATP dependent): 5-amino-1-(5-phospho-D-ribosyl)imidazole-4-carboxylate + ADP C10H12N5O10P2 + 2 H+ + Phosphate = 5-amino-1-(5-phospho-D-ribosyl)imidazole + ATP C10H12N5O13P3 + CO2 CO2 + H2O H2O
- ModelSEED rxn10053 (phosphoribosylaminoimidazole carboxylase (ATP-dependent); AIRC1): H2O + ATP + CO2 + AIR = ADP + Phosphate + 2 H+ + 5'-Phosphoribosyl-4-carboxy-5-aminoimidazole
